Gene list: SUCROSE_BIOSYNTHESIS
Species: Arabidopsis thaliana
Database: PlantGSEA
Description: sucrose biosynthesis
Collection: other

Genes (22):
- AT3G54270 (sucrose-6F-phosphate phosphohydrolase family protein)
- SPP1 (sucrose-phosphatase 1)
- AT2G35840 (Sucrose-6F-phosphate phosphohydrolase family protein)
- SPS2F (sucrose phosphate synthase 2F)
- UGP2 (UDP-glucose pyrophosphorylase 2)
- SPS3F (sucrose phosphate synthase 3F)
- SUS6 (sucrose synthase 6)
- SPP2 (sucrose-6F-phosphate phosphohydrolase 2)
- USP (UDP-sugar pyrophosphorylase)
- DRT101 (phosphoglucosamine mutase-like protein)
- SUS2
- UGP1 (UDP-GLUCOSE PYROPHOSPHORYLASE 1)
- PGM3 (Phosphoglucomutase/phosphomannomutase family protein)
- SUS1 (sucrose synthase 1)
- SUS4 (sucrose synthase 4)
- PGM
- GlcNAc1pUT2 (N-acetylglucosamine-1-phosphate uridylyltransferase 2)
- SPS1F (sucrose phosphate synthase 1F)
- SUS3 (sucrose synthase 3)
- ATSPS4F (Sucrose-phosphate synthase family protein)
- PGM2 (Phosphoglucomutase/phosphomannomutase family protein)
- SUS5 (sucrose synthase 5)
